EC 3.1.3.19: glycerol-2-phosphatase

Class: Hydrolases (EC 3.-.-.-) > Acting on ester bonds (EC 3.1.-.-) > Phosphoric monoester hydrolases (EC 3.1.3.-)
Reaction catalysed:
- glycerol 2-phosphate + H2O = glycerol + phosphate
Rhea reactions: glycerol 2-phosphate + H2O = glycerol + phosphate (RHEA:13105)
